Data on one enzyme class from the literature (BRENDA)
Reaction: a 2-halobenzoate + NADH + H+ + O2 = catechol + a halide anion + NAD+ + CO2

Reaction and mechanism:
- 2-chlorobenzoate + NADH + H+ + O2 = catechol + chloride + NAD+ + CO2 (EPR, electron spin echo envelope modulation, electron nuclear double resonance studies and the electrochemical potential are performed. Enzyme contains one ferredoxin-type (reductase) and one Rieske-type (oxygenase) 2Fe2S center); Burkholderia cepacia [Riedel 1995]
- 2-chlorobenzoate + NADH + H+ + O2 = catechol + chloride + NAD+ + CO2 (broad substrate specificity, ability to transform all 3 monochlorobenzoates almost equally well. Enzyme appears to lack absolute regioselectivity); Burkholderia sp. [Francisco 2001]
- 2-chlorobenzoate + NADH + H+ + O2 = catechol + chloride + NAD+ + CO2 (inducible two-component enzyme system: component B is an iron-sulfur flavoprotein (reductase) and red-brown component A (oxygenase) is an iron-sulfur protein); Burkholderia cepacia [Fetzner 1992]
- 2-chlorobenzoate + NADH + H+ + O2 = catechol + chloride + NAD+ + CO2 (multi-component dioxygenase system proposed: 1,2-hydroxylating, dehalogenating, decarboxylating); Burkholderia cepacia [Fetzner 1989, Fetzner 1992]
- 2-chlorobenzoate + NADH + H+ + O2 = catechol + chloride + NAD+ + CO2 (two-component nonheme iron dioxygenase system of oxygenase system class IB dioxygenase: NADH:acceptor reductase containing both FAD and cloroplast-type 2Fe-2S and Rieske-type 2Fe-2S-containing oxygenase component); Burkholderia cepacia [Haak 1995]

Natural substrates and products:
- 2,5-dichlorobenzoate + NADH + O2 -> 4-chlorocatechol + NAD+ + Cl- + CO2 (involved in the metabolism of 2,5-dichlorobenzoate); Pseudomonas sp., Pseudomonas sp. CPE2 [Fava 1996]
- 2-chlorobenzoate + NADH + H+ + O2 -> catechol + chloride + NAD+ + CO2; Burkholderia cepacia, Burkholderia sp., Burkholderia sp. NK8, Pseudomonas sp. 2-CBA [Riedel 1995, Suzuki 2001, Francisco 2001, Xu 2017]
- 2-chlorobenzoate + NADH + H+ + O2 -> catechol + chloride + NAD+ + CO2 (first step of 2-chlorobenzoate degradation via meta-cleavage); Burkholderia cepacia [Fetzner 1989, Fetzner 1992]
- 2-chlorobenzoate + NADH + H+ + O2 -> catechol + chloride + NAD+ + CO2 (initial step in the degradation of aromatic compounds); Burkholderia cepacia [Haak 1995]
- 2-chlorobenzoate + NADH + H+ + O2 -> catechol + chloride + NAD+ + CO2 (involved in the metabolism of 2-chlorobenzoate); Pseudomonas sp., Pseudomonas sp. CPE2 [Fava 1996]

Substrates and products:
- very broad substrate specificity; Burkholderia cepacia [Haak 1995]
- very broad substrate specificity is listed, benzoate analogs with substituents in ortho position are preferred. Trichloroethylene, dihydroxybenzoates, benzene chlorobenzene, toluene, phenol and chlorophenylacetate isomers do not serve as substrates; Burkholderia cepacia [Fetzner 1992]
- 2,4-dichlorobenzoate + NADH + O2 -> 4-chlorocatechol + chloride + NAD+ + CO2 (50% of the activity with 2-chlorobenzoate); Pseudomonas aeruginosa, Pseudomonas aeruginosa 142 [Romanov 1994]
- 2,5-dichlorobenzoate + NADH + O2 -> 4-chlorocatechol + chloride + NAD+ + CO2; Pseudomonas sp., Pseudomonas sp. CPE2 [Fava 1996]
- 2,5-dichlorobenzoate + NADH + O2 -> 4-chlorocatechol + chloride + NAD+ + CO2 (38% of the activity with 2-chlorobenzoate); Pseudomonas aeruginosa, Pseudomonas aeruginosa 142 [Romanov 1994]
- 2,6-dichlorobenzoate + NADH + O2 -> ? + NAD+ + CO2 (19% of the activity with 2-chlorobenzoate); Pseudomonas aeruginosa [Romanov 1994]
- 2-amino-4-chlorobenzoate + NADH + O2 -> ? + NAD+ + CO2 (28% of the activity with 2-chlorobenzoate); Pseudomonas aeruginosa [Romanov 1994]
- 2-amino-5-chlorobenzoate + NADH + O2 -> ? + NAD+ + CO2 (27% of the activity with 2-chlorobenzoate); Pseudomonas aeruginosa [Romanov 1994]
- 2-aminobenzoate + NADH + O2 -> ? + NAD+ + CO2; Burkholderia cepacia [Fetzner 1992]
- 2-bromobenzoate + NADH + O2 -> catechol + bromide + NAD+ + CO2; Burkholderia cepacia, Burkholderia sp. [Fetzner 1992, Haak 1995, Suzuki 2001]
- 2-bromobenzoate + NADH + O2 -> catechol + bromide + NAD+ + CO2 (107% of the activity with 2-chlorobenzoate); Pseudomonas aeruginosa, Pseudomonas aeruginosa 142 [Romanov 1994]
- 2-chloro-5-bromobenzoate + NADH + O2 -> 4-bromocatechol + chloride + NAD+ + CO2 (50% of the activity with 2-chlorobenzoate); Pseudomonas aeruginosa [Romanov 1994]
- 2-chlorobenzoate + NADH + H+ + O2 -> 3-chlorocatechol + NAD+ + CO2; Burkholderia sp., Burkholderia sp. NK8 [Francisco 2001]
- 2-chlorobenzoate + NADH + H+ + O2 -> catechol + chloride + NAD+ + CO2; Burkholderia cepacia, Pseudomonas sp., Pseudomonas sp. CPE2, Pseudomonas aeruginosa, Pseudomonas aeruginosa 142 [Fetzner 1992, Haak 1995, Fava 1996, Romanov 1994]
- 2-chlorobenzoate + NADH + H+ + O2 -> catechol + chloride + NAD+ + CO2 (no growth on 2-chlorobenzoate); Burkholderia sp., Burkholderia sp. NK8 [Francisco 2001]
- 2-chlorobenzoate + NADH + H+ + O2 -> catechol + chloride + NAD+ + CO2 (the oxygen in the enzymatically catechol is derived from molecular oxygen, the formed byproduct 2,3-dihydroxybenzoate is suggested to be a dead end metabolite); Burkholderia cepacia [Fetzner 1989]
- 2-fluorobenzoate + NADH + O2 -> catechol + fluoride + NAD+ + CO2; Burkholderia cepacia [Fetzner 1992, Haak 1995]
- 2-hydroxybenzoate + NADH + O2 -> catechol + ? + NAD+ + CO2; Burkholderia cepacia [Fetzner 1992]
- 2-iodobenzoate + NADH + O2 -> catechol + iodide + NAD+ + CO2; Burkholderia cepacia, Burkholderia sp. [Fetzner 1992, Haak 1995, Suzuki 2001]
- 2-iodobenzoate + NADH + O2 -> catechol + iodide + NAD+ + CO2 (130% of the activity with 2-chlorobenzoate); Pseudomonas aeruginosa, Pseudomonas aeruginosa 142 [Romanov 1994]
- 2-methoxybenzoate + NADH + O2 -> catechol + ? + NAD+ + CO2; Burkholderia cepacia [Fetzner 1992]
- 2-methylbenzoate + NADH + O2 -> o-cresol + ? + NAD+ + CO2; Burkholderia cepacia [Fetzner 1992]
- 2-methylbenzoate + NADH + O2 -> o-cresol + ? + NAD+ + CO2 (named o-toluate); Burkholderia sp. [Suzuki 2001]
- 3,4-dichlorobenzoate + NADH + O2 -> ? + NAD+ + CO2 (10% of the activity with 2-chlorobenzoate); Pseudomonas aeruginosa [Romanov 1994]
- 3,5-dichlorobenzoate + NADH + O2 -> ? + NAD+ + CO2 (16% of the activity with 2-chlorobenzoate); Pseudomonas aeruginosa [Romanov 1994]
- 3-chlorobenzoate + NADH + H+ + O2 -> 3-chlorocatechol + NAD+ + CO2; Burkholderia sp. [Francisco 2001]
- 3-chlorobenzoate + NADH + H+ + O2 -> 4-chlorocatechol + NAD+ + CO2; Burkholderia sp., Burkholderia sp. NK8 [Francisco 2001]
- 3-chlorobenzoate + NADH + H+ + O2 -> catechol + chloride + NAD+ + CO2 (15% of the activity with 2-chlorobenzoate); Pseudomonas aeruginosa [Romanov 1994]
- 3-chlorobenzoate + NADH + O2 -> ? + NAD+ + CO2; Burkholderia sp. [Suzuki 2001]
- 4-amino-2-chlorobenzoate + NADH + O2 -> 4-aminocatechol + chloride + NAD+ + CO2 (21% of the activity with 2-chlorobenzoate); Pseudomonas aeruginosa [Romanov 1994]
- 4-chlorobenzoate + NADH + H+ + O2 -> 4-chlorocatechol + NAD+ + CO2; Burkholderia sp. [Francisco 2001]
- 4-chlorobenzoate + NADH + H+ + O2 -> catechol + chloride + NAD+ + CO2 (21% of the activity with 2-chlorobenzoate); Pseudomonas aeruginosa [Romanov 1994]
- anthranilate + NADH + O2 -> catechol + ? + NAD+ + CO2; Burkholderia cepacia [Fetzner 1992]
- benzoate + NADH + H+ + O2 -> 3,5-cyclohexadiene-1,2-diol + NAD+ + CO2 (37% of the activity with 2-chlorobenzoate); Pseudomonas aeruginosa [Romanov 1994]
- benzoate + NADH + H+ + O2 -> catechol + NAD+ + CO2; Burkholderia cepacia, Burkholderia sp. [Fetzner 1992, Suzuki 2001]
- benzoate + NADH + H+ + O2 -> catechol + NAD+ + CO2 (2-chloro-3,5-cyclohexadiene-1,2-diol-1-carboxylic acid as unstable intermediate); Burkholderia sp., Burkholderia sp. NK8 [Francisco 2001]

Cofactors:
- NADPH may not substitute for NADH; Pseudomonas aeruginosa [Romanov 1994]
- FAD; Burkholderia cepacia, Pseudomonas sp., Burkholderia sp., Pseudomonas aeruginosa [Haak 1995, Fava 1996, Francisco 2001, Romanov 1994]
- FAD (component B contains 0.8 mol per mol of enzyme, 0.002 mM increases activity); Burkholderia cepacia [Fetzner 1992]
- FMN (little increase of activity by addition of 0.002 mM); Burkholderia cepacia [Fetzner 1992]
- NADH; Burkholderia cepacia, Burkholderia sp., Pseudomonas aeruginosa, Pseudomonas sp. 2-CBA [Haak 1995, Francisco 2001, Romanov 1994, Xu 2017]
- NADH (can not be replaced by NADPH); Burkholderia cepacia [Fetzner 1989, Fetzner 1992]
- NADH (exogenous); Pseudomonas sp. [Fava 1996]

Metals and ions:
- Fe2+; Burkholderia sp. [Francisco 2001]
- Fe2+ (component B contains 1.7 mol and A 5.8 mol of iron per mol of enzyme); Burkholderia cepacia [Fetzner 1992]
- Fe2+ (exogenous, required for activity); Burkholderia cepacia [Fetzner 1989, Fetzner 1992]
- Fe2+ (iron atoms are coordinated by 4 cysteines and are bridged by a pair of acid-labile sulfur atoms in the 2Fe2S ferredoxins); Burkholderia cepacia [Riedel 1995]
- Fe2+ (iron-sulfur protein); Burkholderia cepacia [Haak 1995]
- Fe2+ (required, ability to retain the endogenous Fe2+ during the crude extract perparation); Pseudomonas sp. [Fava 1996]
- Fe2+ (stimulation, 1.64 mol per mol of enzyme); Pseudomonas aeruginosa [Romanov 1994]
- Sulfide; Burkholderia sp. [Francisco 2001]
- Sulfide (component B contains 1.7 mol and A 6.0 mol of acid-labile sulfide per mol of enzyme); Burkholderia cepacia [Fetzner 1992]
- Sulfide (iron atoms are coordinated by 4 cysteines and are bridged by a pair of acid-labile sulfur atoms in the 2Fe2S ferredoxins); Burkholderia cepacia [Riedel 1995]
- Sulfide (iron-sulfur protein); Burkholderia cepacia [Haak 1995]

Inhibitors (-):
- no inhibition with sodium azide; Burkholderia cepacia [Fetzner 1992]
- 2,2'-dipyridyl (100% inhibition at 1 mM); Burkholderia cepacia [Fetzner 1992]
- Cu2+ (100% inhibition compared to the activity without any metal); Burkholderia cepacia [Fetzner 1992]
- EDTA (100% inhibition at 1 mM); Burkholderia cepacia [Fetzner 1992]
- EDTA (complete inhibition); Pseudomonas aeruginosa [Romanov 1994]
- FAD (slight inhibition); Pseudomonas sp. [Fava 1996]
- Fe2+ (slight inhibition); Pseudomonas sp. [Fava 1996]
- iodoacetate (55% inhibition at 2 mM); Burkholderia cepacia [Fetzner 1992]
- KCN (40% inhibition at 2 mM); Burkholderia cepacia [Fetzner 1992]
- N-ethylmaleimide (100% inhibition at 2 mM); Burkholderia cepacia [Fetzner 1992]
- Ni2+ (25% inhibition compared to the activity without any metal); Burkholderia cepacia [Fetzner 1992]
- o-phenanthroline (100% inhibition at 0.5 mM); Burkholderia cepacia [Fetzner 1992]
- p-chloromercuribenzoate (17% inhibition at 0.005 mM); Burkholderia cepacia [Fetzner 1992]
- Zn2+ (40% inhibition compared to the activity without any metal); Burkholderia cepacia [Fetzner 1992]

KM:
- 0.023 mM for 2-Chlorobenzoate (component A); Burkholderia cepacia [Fetzner 1992]
- 0.063-0.079 mM for 2,5-dichlorobenzoate (cells grown on 2-chlorobenzoate or 2,5-dichlorobenzoate); Pseudomonas sp. [Fava 1996]
- 0.078-0.117 mM for 2-Chlorobenzoate (cells grown on 2-chlorobenzoate or 2,5-dichlorobenzoate); Pseudomonas sp. [Fava 1996]
- 0.079 mM for NADH (component B); Burkholderia cepacia [Fetzner 1992]

Specific activity:
- activity is similarly influenced by pH, temperature, concentration of oxygen, protein, Fe2+, FAD and NADH in assay medium independent if the cells are grown on 2-chlorobenzoate or 2,5-dichlorobenzoate; Pseudomonas sp. [Fava 1996]
- 0.0013 µmol/min/mg (cells are grown on 3-chlorobenzoate, benzoate as substrate for assay); Burkholderia sp. [Francisco 2001]
- 0.0024 µmol/min/mg (recombinant cells are grown on LB/IPTG, benzoate as substrate for assay); Burkholderia sp. [Francisco 2001]
- 0.0032 µmol/min/mg (cells are grown on benzoate, benzoate as substrate for assay); Burkholderia sp. [Francisco 2001]
- 0.006 µmol/min/mg (with 4-chlorobenzoate as substrate); Burkholderia sp. [Suzuki 2001]
- 0.0085 µmol/min/mg (crude extract, 3.4 mg protein per ml in the assay); Burkholderia cepacia [Fetzner 1989, Fetzner 1992]
- 0.018-0.023 µmol/min/mg (cells grown on 2-clorobenzoate or 2,5-dichlorobenzoate, enzyme activity for the conversion of both substrates); Pseudomonas sp. [Fava 1996]
- 0.032 µmol/min/mg (with 2-iodobenzoate as substrate); Burkholderia sp. [Suzuki 2001]
- 0.043 µmol/min/mg (after anion exchange: fraction A + B + NADH + Fe2+); Burkholderia cepacia [Fetzner 1989]
- 0.073 µmol/min/mg (with 3-chlorobenzoate as substrate); Burkholderia sp. [Suzuki 2001]
- 0.195 µmol/min/mg (with benzoate as substrate); Burkholderia sp. [Suzuki 2001]
- 0.303 µmol/min/mg (with 2-bromobenzoate as substrate); Burkholderia sp. [Suzuki 2001]
- 0.458 µmol/min/mg (with 2-chlorobenzoate as substrate); Burkholderia sp. [Suzuki 2001]
- 0.53 µmol/min/mg (activity of component A after gel filtration in presence of component B); Burkholderia cepacia [Fetzner 1992]
- 1.57 µmol/min/mg (30°C, pH 6.5); Pseudomonas aeruginosa [Romanov 1994]
- 4 µmol/min/mg (activity of component B in presence of component A); Burkholderia cepacia [Fetzner 1992]

Function:
- physiological function (is involved in the initial attack of chlorobenzoates); Stenotrophomonas maltophilia, Cupriavidus necator [Baggi 2008]

Variants:
- disruptants of Burkholderia sp. NK8 are generated by omega cassette interposon mutagenesis: NDBA1, NCAD, NCRD and NBALZ. Mutagenesis shows the involvement of the cbeABCD genes in the oxidation of 2-, 3-, 4-chlorobenzoate and benzoate in NK8; Burkholderia sp. [Francisco 2001]
- interposon mutagenesis, resulting strain TD2 fails to grow on benzoate or 2-chlorobenzoate showing that the cbd gene is involved in their degradation; Burkholderia sp. [Suzuki 2001]
- mutants are made by treatment with N-methyl-N'-nitro-N-nitrosoguanidine, mutants are unable to grow on 2-chlorobenzoate and catechol; Burkholderia cepacia [Fetzner 1989]
- several mutants of Pseudomonas cepacia, putida and sp. are used; Burkholderia cepacia [Haak 1995]

Subunits:
- N-terminal amino acid sequence; Pseudomonas aeruginosa [Romanov 1994]
- hexamer (3 * 52000, 3 * 20000, alpha3,beta3 structure of component A, SDS-PAGE); Burkholderia cepacia [Fetzner 1992]
- monomer (1 * 37100, NADH:acceptor reductase component, SDS-PAGE); Burkholderia cepacia [Haak 1995]
- monomer (1 * 37500, component B, SDS-PAGE); Burkholderia cepacia [Fetzner 1992]
- oligomer (x * 19500, x * 52400, alpha3beta3, small and large subunit of the oxygenase component, SDS-PAGE); Burkholderia cepacia [Haak 1995]

Molecular weight:
- 13000 Da (gel filtration); Pseudomonas aeruginosa [Romanov 1994]
- 19500 Da (x * 19500, x * 52400, alpha3beta3, small and large subunit of the oxygenase component, SDS-PAGE); Burkholderia cepacia [Haak 1995]
- 20000 Da (3 * 52000, 3 * 20000, alpha3,beta3 structure of component A, SDS-PAGE); Burkholderia cepacia [Fetzner 1992]
- 200000-220000 Da (component A, gel filtration); Burkholderia cepacia [Fetzner 1992]
- 37100 Da (1 * 37100, NADH:acceptor reductase component, SDS-PAGE); Burkholderia cepacia [Haak 1995]
- 37500 Da (1 * 37500, component B, SDS-PAGE); Burkholderia cepacia [Fetzner 1992]
- 37500-38000 Da (component B, gel filtration); Burkholderia cepacia [Fetzner 1992]
- 52000 Da (3 * 52000, 3 * 20000, alpha3,beta3 structure of component A, SDS-PAGE); Burkholderia cepacia [Fetzner 1992]
- 52400 Da (x * 19500, x * 52400, alpha3beta3, small and large subunit of the oxygenase component, SDS-PAGE); Burkholderia cepacia [Haak 1995]

pH optimum:
- 5.9; Pseudomonas sp. [Fava 1996]
- 6.5 (assay at); Burkholderia cepacia, Pseudomonas sp. [Fetzner 1992, Fava 1996]
- 6.6 (assay at); Burkholderia cepacia [Fetzner 1989]
- 7.4 (assay at, assay with cells); Burkholderia sp. [Suzuki 2001]

pH range:
- 6.5-7.5 (assay at); Burkholderia sp. [Francisco 2001]

Temperature optimum:
- 25 °C (assay at); Burkholderia cepacia, Pseudomonas sp. [Fetzner 1989, Fetzner 1992, Fava 1996]
- 30 °C; Pseudomonas sp. [Fava 1996]
- 30 °C (assay at); Burkholderia sp. [Francisco 2001]
- 30 °C (assay at, assay with cells); Burkholderia sp. [Suzuki 2001]

Stability:
- sucrose has stabilizing effect; Burkholderia cepacia [Fetzner 1989]

Storage:
- -20°C component A, 80-85% loss of activity; Burkholderia cepacia [Fetzner 1992]
- -20°C, component A, 20% glycerol, 50% loss of activity; Burkholderia cepacia [Fetzner 1992]
- -20°C, component B, 20% sucrose, 2 weeks, 25% loss of activity; Burkholderia cepacia [Fetzner 1992]
- -80°C or -20°C, component B, 2 weeks, 70% loss of activity; Burkholderia cepacia [Fetzner 1992]
- -80°C or -20°C, component B, 20% glycerol, 2 weeks, 15% loss of activity; Burkholderia cepacia [Fetzner 1992]

Cloning:
- Escherichia coli TG1, JM105, MV1190 and Pseudomonas putida KT2440 are used as host strains; Burkholderia cepacia [Haak 1995]
- expressed in Escherichia coli DH5alpha cells; Pseudomonas sp. 2-CBA [Xu 2017]
- expression in Cupriavidus necator strain H850; Burkholderia cepacia [Wittich 2007]
- several constructs with relevant genes are expressed in Escherichia coli DH5alpha and S17-1 lambdapir; Burkholderia sp. [Suzuki 2001]
- several gene constructs are expressed in Escherichia coli DH5alpha, S17-1, S17-lambdapir and HMS174(DE3); Burkholderia sp. [Francisco 2001]

Purification:
- anion exchange; Burkholderia cepacia [Fetzner 1989]
- anion-exchange; Burkholderia cepacia [Haak 1995]
- by gel filtration; Stenotrophomonas maltophilia, Cupriavidus necator [Baggi 2008]
- component A: anion-exchange, gel filtration, component B: anion-exchange, affinity and adsorption chromatography; Burkholderia cepacia [Fetzner 1992]
- gel filtration of oxygenase component; Burkholderia cepacia [Riedel 1995]

Enzyme: EC 1.14.12.13: 2-halobenzoate 1,2-dioxygenase.
Class: Oxidoreductases > Acting on paired donors, with incorporation or reduction of molecular oxygen > With NADH or NADPH as one donor, and incorporation of two atoms of oxygen into the other donor
Synonyms: (chloro)benzoate dioxygenase, 2-chlorobenzoate 1,2-dioxygenase, 2-halobenzoate 1,2-dioxygenase, 2-halobenzoate dioxygenase, 2-halobenzoate dioxygenase system, BenA, CbdAB, cbdABC
KEGG pathways: Microbial metabolism in diverse environments
MetaCyc pathways: 2-chlorobenzoate degradation
Protein:
- Pseudomonas aeruginosa, Pseudomonas aeruginosa 142, Burkholderia cepacia, Burkholderia cepacia 2CBS, Pseudomonas sp. 2-CBA [Romanov 1994, Wittich 2007, Xu 2017]
- 2CBS, isolated from water; Burkholderia cepacia [Fetzner 1989, Fetzner 1992, Haak 1995]
- Burkholderia cepacia 2CBS, DSM 9959; Burkholderia cepacia [Riedel 1995]
- CPE2; Pseudomonas sp., Pseudomonas sp. CPE2 [Fava 1996]
- TH2, isolated from soil; Burkholderia sp. [Suzuki 2001]
- isolated from soil; Burkholderia sp., Burkholderia sp. NK8 [Francisco 2001]
- A8YPA5; Cupriavidus necator [Baggi 2008]
- A8YPA6; Stenotrophomonas maltophilia [Baggi 2008]
Names used:
- (chloro)benzoate dioxygenase; Stenotrophomonas maltophilia, Cupriavidus necator [Baggi 2008]
- 2-halobenzoate 1,2-dioxygenase; Pseudomonas sp. 2-CBA [Xu 2017]
- 2-halobenzoate dioxygenase; Burkholderia cepacia [Wittich 2007]
- 2-halobenzoate dioxygenase system; Pseudomonas sp. 2-CBA [Xu 2017]
- BenA; Stenotrophomonas maltophilia, Cupriavidus necator [Baggi 2008]
- CbdAB; Pseudomonas sp. 2-CBA [Xu 2017]
- cbdABC; Burkholderia cepacia [Wittich 2007]

References:
[Fetzner 1989] Fetzner, S.; Muller, R.; Lingens, F. Degradation of 2-chlorobenzoate by Pseudomonas cepacia 2CBS (1989), Biol. Chem. Hoppe-Seyler, 370, 1173 - 1182.
[Fetzner 1992] Fetzner, S.; Muller, R.; Lingens, F. Purification and some properties of 2-halobenzoate 1,2-dioxygenase, a two-component enzyme system from Pseudomonas cepacia 2CBS (1992), J. Bacteriol., 174, 279-290.
[Haak 1995] Haak, B.; Fetzner, S.; Lingens, F. Cloning, nucleotide sequence, and expression of the plasmid-encoded genes for the two-component 2-halobenzoate 1,2-dioxygenase from Pseudomonas cepacia 2CBS (1995), J. Bacteriol., 177, 667-675.
[Riedel 1995] Riedel, A.; Fetzner, S.; Rampp, M.; Lingens, F.; Liebl, U.; Zimmermann, J.L.; Nitschke, W. EPR, electron spin echo envelope modulation, and electron nuclear double resonance studies of the 2Fe2S centers of the 2-halobenzoate 1,2-dioxygenase from Burkholderia (Pseudomonas) cepacia 2CBS (1995), J. Biol. Chem., 270, 30869-30873.
[Fava 1996] Fava, F.; Baldoni, F.; Marchetti, L. 2-Chlorobenzoic acid and 2,5-dichlorobenzoic acid metabolism by crude extracts of Pseudomonas sp. CPE2 strain (1996), Lett. Appl. Microbiol., 22, 275-279.
[Suzuki 2001] Suzuki, K.; Ogawa, N.; Miyashita, K. Expression of 2-halobenzoate dioxygenase genes (cbdSABC) involved in the degradation of benzoate and 2-halobenzoate in Burkholderia sp. TH2 (2001), Gene, 262, 137-145.
[Francisco 2001] Francisco, P.B.; Ogawa, N.; Suzuki, K.; Miyashita, K. The chlorobenzoate dioxygenase genes of Burkholderia sp. strain NK8 involved in the catabolism of chlorobenzoates (2001), Microbiology, 147, 121-133.
[Romanov 1994] Romanov, V.; Hausinger, R.P. Pseudomonas aeruginosa 142 uses a three-component ortho-halobenzoate 1,2-dioxygenase for metabolism of 2,4-dichloro- and 2-chlorobenzoate (1994), J. Bacteriol., 176, 3368-3374.
[Wittich 2007] Wittich, R.; Wolff, P. Growth of the genetically engineered strain Cupriavidus necator RW112 with chlorobenzoates and technical chlorobiphenyls (2007), Microbiology, 153, 186-195.
[Baggi 2008] Baggi, G.; Bernasconi, S.; Zangrossi, M.; Cavalca, L.; Andreoni, V. Co-metabolism of di- and trichlorobenzoates in a 2-chlorobenzoate-degrading bacterial culture: Effect of the position and number of halo-substituents (2008), Int. Biodeter. Biodegrad., 62, 57-64.
[Xu 2017] Xu, C.; Zang, X.; Hang, X.; Liu, X.; Yang, H.; Liu, X.; Jiang, J. Degradation of three monochlorobenzoate isomers by different bacteria isolated from a contaminated soil (2017), Int. Biodeterior. Biodegrad., 120, 192-202 .